One subsystem of plata_orig_xml (BioModels MODEL2408040005), a genome-scale metabolic model of an unnamed organism: 1 reaction.

- Dihydroxyacetone_phosphate → Methylglyoxal in the cytoplasm. mthgxl_s, no gene assigned.

Subsystem: Spontaneous